MNXR181032: fluoren-9-ol dehydrogenase

Reaction: 9H-fluoren-9-one + 2 NADPH = 9H-fluoren-9-ol + 2 NADP(+)
Not balanced or not checked.
EC numbers: 1.1.1.256 (fluoren-9-ol dehydrogenase)

The same reaction in each source database:
- ModelSEED rxn35681 (fluoren-9-ol dehydrogenase; 9-FLUORENOL-DEHYDROGENASE-RXN.c.metaexp.NADP_NADPH; fluoren-9-ol:NAD(P)+ oxidoreductase): 2 NADP + 9-Fluorenol = 2 NADPH + 9-Fluorenone
